Organism: Homo sapiens
Location: Nucleus; Cytoplasm
General function: Involved in protein binding
Specific function: Probable guanine nucleotide exchange factor (GEF), which may be involved in the secretion process
Domains: RCC1 (PF00415)

Associated metabolites
Guanosine triphosphate; Magnesium; Manganese; Guanosine diphosphate; Guanosine monophosphate

References
PMID 15489334, PMID 17525332, PMID 12459492, PMID 10571079

Protein: Secretion-regulating guanine nucleotide exchange factor (gene SERGEF, UniProt Q9UGK8, HMDBP08584, locus 11p14.3); also called Deafness locus-associated putative guanine nucleotide exchange factor, DelGEF, Guanine nucleotide exchange factor-related protein